A lipid-related gene of Homo sapiens (LIPID MAPS Proteome Database).

Summary: The protein encoded by this gene is a type II membrane protein that may be present in the Golgi apparatus. The encoded protein, which is a member of glycosyltransferase family 29, may be involved in the synthesis of gangliosides GD1c, GT1a, GQ1b, and GT3 from GD1a, GT1b, GM1b, and GD3, respectively. [provided by RefSeq, Jul 2008]
Reactome pathways: Sialic acid metabolism; Synthesis of substrates in N-glycan biosythesis
GO function: alpha-N-acetylneuraminate alpha-2,8-sialyltransferase activity (IEA)
GO process: protein glycosylation (IEA)
GO component: Golgi apparatus (IEA); integral component of membrane (IEA)
Domains: Glycosyl transferase, family 29

Name of this entry: ST8SIA5, ST8 alpha-N-acetyl-neuraminide alpha-2,8-sialyltransferase 5 (Homo sapiens).